Enzyme: thioether S-methyltransferase
EC 2.1.1.96
Class: Transferases > Transferring one-carbon groups > Methyltransferases
Systematic name: S-adenosyl-L-methionine:dimethyl-sulfide S-methyltransferase
Also called: S-adenosyl-L-methionine:thioether S-methyltransferase; thioether methyltransferase

[Reaction]
S-adenosyl-L-methionine + dimethyl sulfide = S-adenosyl-L-homocysteine + trimethylsulfonium

[Reactions in KEGG]
S-Adenosyl-L-methionine + Dimethyl selenide <=> S-Adenosyl-L-homocysteine + Trimethylselenonium (R09370)
S-Adenosyl-L-methionine + Dimethyl sulfide <=> S-Adenosyl-L-homocysteine + Trimethylsulfonium (R02572)

[Substrates]
S-adenosyl-L-methionine; dimethyl sulfide

[Products]
S-adenosyl-L-homocysteine; trimethylsulfonium

[Pathways]
Selenocompound metabolism (map00450)

[Comment]
Also acts on dimethyl selenide, dimethyl telluride, diethyl sulfide, 1,4-dithiane and many other thioethers.

[Orthologs]
methyltransferase (INMT, TEMT, K00562): human INMT

[History]
EC 2.1.1.96 created 1990

[References]
Mozier NM et al. S-adenosyl-L-methionine:thioether S-methyltransferase, a new enzyme in sulfur and selenium metabolism. J Biol Chem 263:4527-31 (1988) PMID:3350800
